# Uncharacterized MFS-type transporter ydeE (ydeE, b1534, UniProt P31126)

Organism: Escherichia coli K-12 MG1655
Location: Cell membrane; Multi-pass membrane protein (Potential)
General function: Involved in transmembrane transport
Specific function: Specific function unknown

## Gene Ontology
Process: establishment of localization; transmembrane transport; transport

## References
PMID 9097039, PMID 9278503, PMID 8383113, PMID 16738553